Automatic matches of the figure's words to Homo sapiens gene names (unchecked): AKT2, AKT3, AKT1, PINK1, MAP1LC3A, TGFB1, TGFB2, TGFB3

Caption: TIM‐4 mediates mitochondrial ROS via Akt1 to regulate mitophagy in KCs, which are associated with fibrosis development
Paper: TIM‐4 interference in Kupffer cells against CCL4‐induced liver fibrosis by mediating Akt1/Mitophagy signalling pathway. Hao Wu, et al. Cell Prolif. 2020 Jan;53(1):e12731. PMC6985653, Figure 9
Pathway figure: TIM‐4 mediates mitochondrial ROS via Akt1 to regulate mitophagy in KCs, which are associated with fibrosis development
